tetramethylenedisulfotetramine
Mus musculus, Comparative Toxicogenomics Database, MeSH C010349

Effects on cell and tissue processes:
- [Diazepam co-treated with 1-(1-methanesulfonylpiperidin-4-yl)-3-(4-trifluoromethoxyphenyl)urea] promotes the reaction [tetramethylenedisulfotetramine results in increased cell population proliferation], in Hippocampus, Astrocytes (PMID 25448683)
- tetramethylenedisulfotetramine results in increased cell population proliferation, in Cerebral Cortex, Astrocytes (PMID 25448683)
- tetramethylenedisulfotetramine results in increased cell population proliferation, in Hippocampus, Astrocytes (PMID 25448683)
- [Diazepam co-treated with 1-(1-methanesulfonylpiperidin-4-yl)-3-(4-trifluoromethoxyphenyl)urea] inhibits the reaction [tetramethylenedisulfotetramine results in increased microglial cell activation], in Hippocampus, Microglia (PMID 25448683)
- tetramethylenedisulfotetramine results in increased microglial cell activation, in Cerebral Cortex, Microglia (PMID 25448683)
- tetramethylenedisulfotetramine results in increased microglial cell activation, in Hippocampus, Microglia (PMID 25448683)
- tetramethylenedisulfotetramine affects regulation of calcium-mediated signaling, in Hippocampus, Neurons, Cells, Cultured (PMID 27984050)
- ganaxolone promotes the reaction [tetramethylenedisulfotetramine affects regulation of neuronal action potential], in Hippocampus, Neurons, Neuroglia, Cells, Cultured (PMID 33483729)
- Midazolam affects the reaction [tetramethylenedisulfotetramine affects regulation of neuronal action potential], in Hippocampus, Neurons, Neuroglia, Cells, Cultured (PMID 33483729)
- perampanel affects the reaction [tetramethylenedisulfotetramine affects regulation of neuronal action potential], in Hippocampus, Neurons, Neuroglia, Cells, Cultured (PMID 33483729)
- Pregnanolone inhibits the reaction [tetramethylenedisulfotetramine affects regulation of neuronal action potential], in Hippocampus, Neurons, Neuroglia, Cells, Cultured (PMID 33483729)
- tetramethylenedisulfotetramine affects regulation of neuronal action potential, in Hippocampus, Neurons, Neuroglia, Cells, Cultured (PMID 33483729)
